Candidate Homo sapiens genes, from OCR of the figure and alias matching: CYP2E1, SIRT1, IRF3, TG, IL6, ADIPOR1

Caption: The molecular mechanisms of alcohol-related liver pathogenesis and therapeutic targets. Adapted from references[,,]. When alcohol intake is chronic and heavy, alcohol oxidation occurs via cytochrome P450s, resulting in increased levels of CYP2E1, which in turn causes oxidative stress through the generation of ROS which are responsible for lipid peroxidation and alcoholic liver injury. ROS also negatively regulates the activation AMPK and leads to overexpression of SREBP-1, resulting in an increase of de novo lipogenesis. GSH also has been reported to its depletion by CYP2E1 followed by the development of oxidative stress. Alcohol consumption negatively affects adiponectin secretion from adipocytes then causes inactive AMPK pathway, leading to elevated de novo lipogenesis and inflammatory process in the liver, while simultaneously decreasing fatty acid β-oxidation and contributing to hepatocyte necrosis. The red font indicates the end-point of pathology in the liver. ACC: Acetyl-CoA carboxylase; ADH: Alcohol dehydrogenase; AdipoR1: Adiponectin 1; ALDH: Acetaldehyde dehydrogenase; AMPK: 5’ adenosine monophosphate-activated protein kinase; CYP2E1: Cytochrome P450 2E1; CPT-1: Carnitine palmitoyl-transferase-1; ECM: Extracellular matrix; FA: Fatty acid; GSH: Glutathione; HSC: Hepatic stellate cells; IRF-3: Interferon regulatory factor 3; IL-6/IL-1: Interleukin 6 and 1; LPS: Lipopolysaccharide; NADH/NAD+: Nicotinamide adenine dinucleotide hydrogen, nicotinamide adenine dinucleotide; NF-κB: Nuclear factor kappa; ROS: Reactive oxygen species; RNS: Reactive nitrogen species; PPAR-α: Peroxisome proliferator-activated receptor-α; SIRT1: Sirtuin 1; SREBP1: Sterol regulator element binding protein 1; TG: Trigylcerides; TLR-4: Toll-like receptor 4; TNF-α: Tumour necrosis factor-α; TGF-β: Tissue growth factor-β.
Paper: Optimal management for alcoholic liver disease: Conventional medications, natural therapy or combination?. Moon-Sun Kim, et al. World J Gastroenterol. 2016 Jan 7;22(1):8-23. PMC4698510, F1
Pathway figure: Molecular mechanisms of alcohol-related liver pathogenesis and therapeutic targets
